Organism: Homo sapiens
Source: CollecTRI2
Regulator class: candidate transcription cofactor
Content: signed links from curated resources and from text mining of abstracts (ExTRI2); counts in brackets are statements of an increase or a decrease

Activated targets (2):
- AQP2 (aquaporin 2): GOA; PMID 21938401
- AVPR2 (arginine vasopressin receptor 2): GOA; PMID 21938401

Repressed targets (4):
- AVP (arginine vasopressin): GOA
- CLDN2 (claudin 2): ExTRI2; PMID 29597147
- CPT1A (carnitine palmitoyltransferase 1A): ExTRI2; PMID 28915573
- DLL4 (delta like canonical Notch ligand 4): ExTRI2; PMID 37000875

Targets with no sign in the literature, given a positive sign by the database's default rules (4):
- CA2 (carbonic anhydrase 2): ExTRI2; PMID 37842182
- INS (insulin): ExTRI2; PMID 33193651
- ITPR3 (inositol 1,4,5-trisphosphate receptor type 3): ExTRI2; PMID 37842182
- PHGDH (phosphoglycerate dehydrogenase): ExTRI2; PMID 33792664

Regulator: INPP5K (inositol polyphosphate-5-phosphatase K)
